MalR regulon
Streptococcus suis 05ZYH33, RegPrecise 3

Biological process: Maltose utilization; Maltodextrin utilization
Effector: Maltose
Regulator family: LacI
Regulator locus tag: SSU05_2137
Regulog: MalR - Streptococcaceae
Regulator type: Transcription factor
Regulation mode: repressor
Size: 14 genes in 4 operons
Method: comparative genomics reconstruction; positions are relative to the first gene's start codon

Regulated operons:
- rgfB-ptsG-ptsG. Sites: TAATGCAAACGTTTACGCTA at -72 (score 5.8); AAAAGAAAACGGTTACGCAT at -40 (score 4.8). Genes: rgfB (SSU05_0396): Exodeoxyribonuclease III (EC 3.1.11.2); ptsG (SSU05_0397): PTS system glucose-specific EIICBA component (EC 2.7.1.69); ptsG (SSU05_0398): PTS system glucose-specific EIICBA component (EC 2.7.1.69).
- malX-malC-malD-malA-malR-pulA2. Site: TTAGGAAAACGTTTGCGCAA at -62 (score 5.7). Genes: malX (SSU05_2133): Maltose/maltodextrin ABC transporter, substrate-binding protein; malC (SSU05_2134): Maltose/maltodextrin ABC transporter, permease protein 1; malD (SSU05_2135): Maltose/maltodextrin ABC transporter, permease protein 2; malA (SSU05_2136): Maltodextrose utilization protein MalA; malR (SSU05_2137): Maltose utilization transcriptional regulator MalR, LacI family; pulA2 (SSU05_2138): Pullulanase (EC 3.2.1.41).
- malM-malM. Sites: TTGCGCAAACGTTTTCCTAA at -260 (score 5.4); AAGAGAAAACGTTTGCGTTG at -46 (score 5.1). Genes: malM (SSU05_2132): 4-alpha-glucanotransferase (amylomaltase) (EC 2.4.1.25); malM (SSU05_2131): 4-alpha-glucanotransferase (amylomaltase) (EC 2.4.1.25).
- malM-SSU05_0393-malP. Site: AAGTGCAAACGTTTGCGTTA at -57 (score 6.2). Genes: malM (SSU05_0392): 4-alpha-glucanotransferase (amylomaltase) (EC 2.4.1.25); SSU05_0393: 4-alpha-glucanotransferase (amylomaltase) (EC 2.4.1.25); malP (SSU05_0394): Maltodextrin phosphorylase (EC 2.4.1.1).
